Fatty acid beta-oxidation in Yersinia pseudotuberculosis serotype IB (strain PB1/+)

Class: Lipid metabolism

Member: Fatty acid oxidation complex subunit alpha, gene fadB (YPTS_0283), UniProt B2K0Z6, EC 4.2.1.17, 5.1.2.3, 5.3.3.8, 1.1.1.35
  a (3S)-3-hydroxyacyl-CoA + NAD(+) = a 3-oxoacyl-CoA + NADH + H(+) [RHEA:22432]
  a (3S)-3-hydroxyacyl-CoA = a (2E)-enoyl-CoA + H2O [RHEA:16105]
  a 4-saturated-(3S)-3-hydroxyacyl-CoA = a (3E)-enoyl-CoA + H2O [RHEA:20724]
  (3S)-3-hydroxybutanoyl-CoA = (3R)-3-hydroxybutanoyl-CoA [RHEA:21760]
  a (3Z)-enoyl-CoA = a 4-saturated (2E)-enoyl-CoA [RHEA:45900]
  a (3E)-enoyl-CoA = a 4-saturated (2E)-enoyl-CoA [RHEA:45228]
  Function: Involved in the aerobic and anaerobic degradation of long-chain fatty acids via beta-oxidation cycle. Catalyzes the formation of 3-oxoacyl-CoA from enoyl-CoA via L-3-hydroxyacyl-CoA. It can also use D-3-hydroxyacyl-CoA and cis-3-enoyl-CoA as substrate.
  Evidence for the pathway: by sequence model
Member: 3-ketoacyl-CoA thiolase, gene fadI (YPTS_2734), UniProt B2K8J6, EC 2.3.1.16
  an acyl-CoA + acetyl-CoA = a 3-oxoacyl-CoA + CoA [RHEA:21564]
  Location: Cytoplasm
  Function: Catalyzes the final step of fatty acid oxidation in which acetyl-CoA is released and the CoA ester of a fatty acid two carbons shorter is formed.
  Evidence for the pathway: by sequence model
